Reaction: ATP + D-Glucosamine <-> ADP + D-Glucosamine 6-phosphate (SABIO-RK)

Aeropyrum pernix: glucokinase (EC 2.7.1.2), glk (Q9YA47). Source: The First Archael ATP-Dependent Glucokinase, from the Hyperthermophilic Crenarchaeon Aeropyrum pernix, Represents a Monomeric, Extremely Thermophilic ROK Glucokinase with Broad Hexose Specificity (PMID 12374829).
  - ATP + D-Glucosamine => ADP + D-Glucosamine 6-phosphate; rate law Michaelis-Menten; pH 6.2, 90 °C; Vmax 0.00045 katal g^-1, kcat/Km(D-Glucosamine) 3e+05 M^-1 s^-1, concentration(ATP) 0.002 M, kcat 18 s^-1, Km(D-Glucosamine) 6e-05 M, concentration(D-Glucosamine) 0.005 M, concentration(unknown compound) 0.002 mg/ml
Asterias amurensis: hexokinase (EC 2.7.1.1). Source: Purification and properties of hexokinase from the starfish, Asterias amurensis (PMID 893376).
  - ATP + D-Glucosamine => D-Glucosamine 6-phosphate + ADP; tissue pyloric cecum; pH 7.4, 21 °C; concentration(ATP) 0.002 M, Km(D-Glucosamine) 0.00035 M
Homo sapiens: hexokinase (EC 2.7.1.1). Source: Purification and some properties of human erythrocyte hexokinase (PMID 953036).
  - D-Glucosamine + ATP => D-Glucosamine 6-phosphate + ADP; tissue erythrocyte; pH 7.25, 37 °C; concentration(ATP) 0.005 M, Km(D-Glucosamine) 0.0044 M
Homo sapiens: hexokinase (EC 2.7.1.1), HK1 (P19367). Source: Purification, properties, and evidence for two subtypes of human placenta hexokinase type I (PMID 3341751).
  - ATP + D-Glucosamine => D-Glucosamine 6-phosphate + ADP; tissue placenta; rate law Michaelis-Menten; pH 8.1, 37 °C; concentration(ATP) 0.005 M, Vmax 0.001283 mol s^-1 g^-1, Km(D-Glucosamine) 0.0006 M, concentration(D-Glucosamine) 0 to 0.005 M
Homo sapiens: hexokinase (EC 2.7.1.1), HK1 (P19367). Source: Multiple forms of  Human Red Blood Cell Hexokinase (PMID 7061426).
  - D-Glucosamine + ATP => ADP + D-Glucosamine 6-phosphate; tissue erythrocyte; pH 8.1, 37 °C; Km(D-Glucosamine) 0.0015 M
  - ATP + D-Glucosamine => D-Glucosamine 6-phosphate + ADP; tissue erythrocyte; pH 8.1, 37 °C; Km(D-Glucosamine) 0.0005 M
  - D-Glucosamine + ATP => ADP + D-Glucosamine 6-phosphate; tissue erythrocyte; pH 8.1, 37 °C; Km(D-Glucosamine) 0.0005 M
Homo sapiens: glucokinase (EC 2.7.1.2), GCK (P35557). Source: Sugar specificity of human beta-cell glucokinase: Correlation of molecular models with kinetic measurements (PMID 7742312).
  - ATP + D-Glucosamine => D-Glucosamine 6-phosphate + ADP; tissue pancreatic beta cell; rate law Substrate inhibition; recombinant; pH 9, 30 °C; Km(D-Glucosamine) 0.061 ± 0.02 M, kcat 19.9 s^-1, concentration(D-Glucosamine) 0 to 0.5 M, concentration(ATP) 0.001 M, Vmax 0.0004 mol s^-1 g^-1, Ki(D-Glucosamine) 0.047 ± 0.016 M
Homo sapiens: glucokinase (EC 2.7.1.2), GCK (P35557). Source: Site-directed mutagenesis studies on the determinants of sugar specificity and cooperative behavior of human ß-cell Glucokinase (PMID 7961659).
  - ATP + D-Glucosamine => ADP + D-Glucosamine 6-phosphate; tissue pancreatic beta cell; rate law Substrate inhibition; recombinant; pH 9, 30 °C; concentration(ATP) 0.001 M, Km(D-Glucosamine) 0.061 M, kcat 20 s^-1, Ki(D-Glucosamine) 0.047 M, concentration(D-Glucosamine) 0 to 0.5 M
  - D-Glucosamine + ATP => ADP + D-Glucosamine 6-phosphate; tissue pancreatic beta cell
  - ATP + D-Glucosamine => ADP + D-Glucosamine 6-phosphate; tissue pancreatic beta cell
  - D-Glucosamine + ATP => D-Glucosamine 6-phosphate + ADP; tissue pancreatic beta cell
Oryctolagus cuniculus: hexokinase (EC 2.7.1.1). Source: Solubilization, purification, and properties of rabbit brain hexokinase (PMID 7114848).
  - ATP + D-Glucosamine => D-Glucosamine 6-phosphate + ADP; tissue brain; rate law Michaelis-Menten; pH 8.1, 37 °C; Km(D-Glucosamine) 0.0004 M, concentration(ATP) 0.005 M
Oryctolagus cuniculus: hexokinase (EC 2.7.1.1). Source: Rabbit red blood cell hexokinase. Evidence for two distinct forms, and their purification and characterization from reticulocytes (PMID 7263629).
  - D-Glucosamine + ATP => D-Glucosamine 6-phosphate + ADP; tissue reticulocyte; pH 8.1, 37 °C; concentration(ATP) 0.005 M, Km(D-Glucosamine) 0.00085 M
  - ATP + D-Glucosamine => D-Glucosamine 6-phosphate + ADP; tissue reticulocyte; pH 8.1, 37 °C; Km(D-Glucosamine) 0.0013 M, concentration(ATP) 0.005 M
Oryctolagus cuniculus: hexokinase (EC 2.7.1.1). Source: Rabbit red blood cell hexokinase. Purification and properties (PMID 7354051).
  - D-Glucosamine + ATP => ADP + D-Glucosamine 6-phosphate; tissue erythrocyte; rate law Michaelis-Menten; pH 8.1, 37 °C; concentration(ATP) 0.005 M, Km(D-Glucosamine) 0.002 M
Saccharomyces cerevisiae: hexokinase (EC 2.7.1.1), HXK2 (P04807). Source: Substrate synergism and the kinetic mechanism of yeast hexokinase (PMID 7041974).
  - D-Glucosamine + ATP => D-Glucosamine 6-phosphate + ADP; cofactor Mg2+; rate law Random Bi Bi; pH 8, 25 °C; specific enz. activity 2.217e-06 to 5.55e-06 katal l^-1, Km(D-Glucosamine) 0.0015 M, Vmax 0.7, Km(ATP) 0.000101 ± 4e-06 M, Vmax/Km(ATP) 0.44
Sulfolobus tokodaii: hexokinase (EC 2.7.1.1), ST2354 (Q96Y14). Source: Identification and characterization of an ATP-dependent hexokinase with broad substrate specificity from the hyperthermophilic archaeon Sulfolobus tokodaii (PMID 16484213).
  - D-Glucosamine + ATP => D-Glucosamine 6-phosphate + ADP; rate law Michaelis-Menten; recombinant; pH 7.5, 50 °C; concentration(ATP) 0.002 M, concentration(D-Glucosamine) 5e-05 to 0.002 M, Km(D-Glucosamine) 0.00023 ± 1e-05 M, Vmax 0.001767 ± 2e-05 mol s^-1 g^-1, kcat/Km(D-Glucosamine) 2.47e+05 M^-1 s^-1
Trypanosoma brucei: hexokinase (EC 2.7.1.1).
  - ATP + D-Glucosamine => D-Glucosamine 6-phosphate + ADP; rate law Michaelis-Menten; recombinant; pH 7.9; Km(D-Glucosamine) 0.00023 ± 4e-05 M, concentration(Magnesium chloride) 0.033 M
Trypanosoma cruzi: hexokinase (EC 2.7.1.1).
  - D-Glucosamine + ATP => D-Glucosamine 6-phosphate + ADP; rate law Michaelis-Menten; pH 7.4, 37 °C; concentration(ATP) 0.005 M, Km(D-Glucosamine) 0.0006 M
Vibrio cholerae: glucosamine kinase (EC 2.7.1.8).
  - ATP + D-Glucosamine => ADP + D-Glucosamine 6-phosphate; rate law Michaelis-Menten; recombinant; pH 7, 25 °C; concentration(unknown compound) 0.001 mg/ml, concentration(ATP) 0.0005 to 0.006 M, Km(ATP) 0.00196 M, Vmax 0.0031 mol s^-1 g^-1, concentration(Mg2+) 0.01 M, concentration(D-Glucosamine) 0.005 M
  - D-Glucosamine + ATP => D-Glucosamine 6-phosphate + ADP; rate law Michaelis-Menten; recombinant; pH 7, 25 °C; Km(ATP) 0.00048 M, concentration(D-Glucosamine) 0 to 0.003 M, concentration(ATP) 0.01 M, concentration(Mg2+) 0.01 M, concentration(unknown compound) 0.001 mg/ml, Vmax 0.003267 mol s^-1 g^-1
  - D-Glucosamine + ATP => ADP + D-Glucosamine 6-phosphate; rate law Michaelis-Menten; recombinant; pH 7, 25 °C; Vmax 0.003167 mol s^-1 g^-1, concentration(ATP) 0.01 M, concentration(unknown compound) 0.001 mg/ml, Km(ATP) 0.00198 M, concentration(D-Glucosamine) 0.005 M, concentration(Mg2+) 0 to 0.008 M